Pathway figure: IGF-1 SIGNALING PATHWAY IN CISPLATIN-RESISTANT LUNG CANCER CELLS
Paper: THE ROLE OF IGF-1 SIGNALING PATHWAY IN CISPLATIN-RESISTANT LUNG CANCER CELLS. Yunguang Sun, et al. Int J Radiat Oncol Biol Phys. ;82(3):e563-e572. PMC3271860, F3
Candidate Homo sapiens genes, from OCR of the figure and alias matching: MLPH, RAB30, SOX6, STX2, LIN7A, RPH3A, ZEB2, CASK, CD24, ALB, RGL1, TPRN, CPVL, KRT1, PKIA, HGS, FRY, RRAS, LYN, HRAS, DSP, FYN, VAV3, ACTB, IL18, ANK3, ID2, UBB, ILK, MYH1, ITK, DHX34, PKP2, RB1, RHOH, E2F7, HTT, LXN, PPIC, CPE, SKIL, RHOG, PDK4, OCLN, PRNP, PEG10, PAPPA, PLG, FN1, PRICKLE1, CTSG, LRP6, ALX1, LRP2, NTS, JAG1, IGF1, MEP1A, CTSL, FST, APLN, CFH, PTX3, SLPI

Caption: Shown is the subnetwork with IGFBP-3 and the full PSN (main view and inset, respectively). The IGFBP-3 node is boxed in both views. Each node represents a gene and the connecting lines represent physical protein interactions between the end nodes. Color changes reflect the expression fold-changes of cisplatin-resistant cells as compared to parental cells for each gene (red shows increased expression, green shows decreased expression).
